Organism: Homo sapiens

Regulation collected from pathway and interaction resources:
- NRXN1 (Neurexin-1) activates [this gene product] [Baccin2019, BioGRID, CellChatDB, CellPhoneDB, HINT, HPRD, Wang; PMID 12796785, 14522992, 8576240]
- NRXN1 (Neurexin-1-beta) activates [this gene product] [Baccin2019, BioGRID, CellChatDB, CellPhoneDB, HINT, HPRD, Wang; PMID 12796785, 14522992, 8576240]
- Signalling regulators without a cited paper, each activates [this gene product]: NRXN2 [CellChatDB, CellPhoneDB, Ramilowski2015, Wang]; NRXN3 [CellChatDB, CellPhoneDB, Wang]
- Signalling regulators without a cited paper, each acts on [this gene product]: NRXN3 [Ramilowski2015]
- RORA (Nuclear receptor ROR-alpha) induces transcription of [this gene product] [ExTRI, SIGNOR; PMID 23697635, 28608249]
- FOXP3 (Forkhead box protein P3) regulates transcription of [this gene product] [HTRIdb; PMID 20554955]
- TP73 (Tumor protein p73) regulates transcription of [this gene product] [HTRIdb; PMID 21245298]
- hsa-miR-128a targets the mRNA of [this gene product] [miRTarBase; PMID 32058631]
- Small molecules without a cited paper, each acts on [this gene product]: 3385 [CancerDrugsDB]
- Binding partners, no direction known: CNTNAP1 [CA1, Cui2007, Wang; PMID 7736595, 9325340]; PATJ [Cui2007, Wang]

Intercellular roles and location: adhesion, cell adhesion, cell surface, cell surface ligand, extracellular, intracellular, ligand, plasma membrane, plasma membrane transmembrane, receptor, secreted, transmembrane
SIGNOR pathways: Glutamatergic synapse

Target: NLGN1
Identifier: Q8N2Q7
Protein name: Neuroligin-1